Reaction: benzoyl-CoA + H(+) + O2 + NADPH = 2-hydroxybenzoyl-CoA + NADP(+) + H2O
Mass and charge balanced.
Compounds:
- benzoyl-CoA (MNXM1363941; chebi:57369), C28H36N7O17P3S, charge -4, SMILES CC(C)(COP(=O)([O-])OP(=O)([O-])OC[C@H]1O[C@@H](N2C=NC3=C2N=CN=C3N)[C@H](O)[C@@H]1OP(=O)([O-])[O-])[C@@H](O)C(=O)NCCC(=O)NCCSC(=O)C1=CC=CC=C1
- H(+) (MNXM1; mnx:PROTON), H, charge 1, SMILES [H+]
- O2 (MNXM735438; chebi:15379), O2, charge 0, SMILES O=O
- NADPH (MNXM738702; chebi:57783), C21H26N7O17P3, charge -4, SMILES NC(=O)C1=CN([C@@H]2O[C@H](COP(=O)([O-])OP(=O)([O-])OC[C@H]3O[C@@H](N4C=NC5=C4N=CN=C5N)[C@H](OP(=O)([O-])[O-])[C@@H]3O)[C@@H](O)[C@H]2O)C=CC1
- 2-hydroxybenzoyl-CoA (MNXM1364304; chebi:67148), C28H36N7O18P3S, charge -4, SMILES CC(C)(COP(=O)([O-])OP(=O)([O-])OC[C@H]1O[C@@H](N2C=NC3=C2N=CN=C3N)[C@H](O)[C@@H]1OP(=O)([O-])[O-])[C@@H](O)C(=O)NCCC(=O)NCCSC(=O)C1=C(O)C=CC=C1
- NADP(+) (MNXM5; chebi:58349), C21H25N7O17P3, charge -3, SMILES NC(=O)C1=CC=C[N+]([C@@H]2O[C@H](COP(=O)([O-])OP(=O)([O-])OC[C@H]3O[C@@H](N4C=NC5=C4N=CN=C5N)[C@H](OP(=O)([O-])[O-])[C@@H]3O)[C@@H](O)[C@H]2O)=C1
- H2O (WATER; mnx:WATER), H2O, charge 0, SMILES [H]O[H]

The same reaction in each source database:
- ModelSEED: NADPH + O2 + H+ + Benzoyl-CoA = H2O + NADP + 2-hydroxybenzoyl-CoA

Names: RXN-2008.c; RXN-2008; rxn1102_x; rxn1102_v; rxn1102_r; rxn1102_p

Source identifiers: ModelSEED rxn23762, ModelSEED rxn32123, ModelSEED rxn32125, ModelSEED rxn32186, ModelSEED rxn32190
MetaNetX MNXR191711
